Category: Kidney progenitor cells
Organism: Homo sapiens
Source: PanglaoDB, cell type

Members (7):
- CITED1, EYA1, OSR1, PAX2, SALL1, SIX2, WT1